HMMR: innate immunity interactions
Curated in InnateDB. Organism: Homo sapiens.

- Complex of 22 interactors (physical association). anti tag coimmunoprecipitation, epithelial cell, embryonic kidney cell line, PMID 21903422
- EGR1 interacts with HMMR (physical association; HMMR dna). chromatin immunoprecipitation array, monocyte, peripheral blood, PMID 19374776